Tspan9 (MGI:MGI:1924558)
Organism: Mus musculus
Type: Gene Ontology causal activity model

Annotated activities:
- Tspan9 acts causally upstream of or within platelet aggregation [mutant phenotype: PMID 28032533]
- Tspan9 acts causally upstream of or within collagen-activated tyrosine kinase receptor signaling pathway [mutant phenotype: PMID 28032533]
- Tspan9 acts causally upstream of or within positive regulation of peptidyl-tyrosine phosphorylation [mutant phenotype: PMID 28032533]
- Tspan9 acts causally upstream of or within positive regulation of peptidyl-tyrosine phosphorylation (input Lat) [mutant phenotype: PMID 28032533]
- Tspan9 acts causally upstream of or within receptor diffusion trapping (occurs in cellular_component; occurs in platelet; input Gp6) [mutant phenotype: PMID 28032533]
- Tspan9 acts causally upstream of or within mitocytosis [direct assay: PMID 34048705]
- Tspan9 acts causally upstream of or within regulation of mitochondrial membrane potential [direct assay: PMID 34048705]
- Tspan9 acts causally upstream of or within neutrophil homeostasis [mutant phenotype: PMID 34048705]
- Tspan9 has signaling receptor binding; input Gp6 [sequence orthology: PMID 28032533]
Other statements:
- Tspan9 (located in extracellular matrix) [sequence orthology: PMID 28032533]
- Tspan9 (located in migrasome) [direct assay: PMID 34048705]